Category: ProtocadherinsBeta;StructuralAndAdhesion
Organism: Homo sapiens
Source: Surfaceome, subclasses

Members (18):
PCDHB1, PCDHB10, PCDHB11, PCDHB12, PCDHB13, PCDHB14, PCDHB15, PCDHB16, PCDHB2, PCDHB3, PCDHB4, PCDHB5, PCDHB6, PCDHB7, PCDHB8, PCDHB9, PCDHGA12, PCDHGA5